Pathway: nitric oxide reduction
Organism: Escherichia coli O127:H6 (strain E2348/69 / EPEC)

Class: Nitrogen metabolism

Member: Anaerobic nitric oxide reductase transcription regulator NorR, gene norR (E2348C_2966), UniProt B7UHC1
  Function: Required for the expression of anaerobic nitric oxide (NO) reductase, acts as a transcriptional activator for at least the norVW operon. Activation also requires sigma-54.
  Evidence for the pathway: by sequence model
Member: Nitric oxide reductase FlRd-NAD(+) reductase, gene norW (E2348C_2968), UniProt B7UHC3, EC 1.18.1.-
  2 reduced [nitric oxide reductase rubredoxin domain] + NAD(+) + H(+) = 2 oxidized [nitric oxide reductase rubredoxin domain] + NADH [RHEA:42960]
  Cofactors: FAD
  Location: Cytoplasm
  Function: One of at least two accessory proteins for anaerobic nitric oxide (NO) reductase. Reduces the rubredoxin moiety of NO reductase.
  Evidence for the pathway: by sequence model
